Nup160: innate immunity interactions
Curated in InnateDB. Organism: Mus musculus.

Eed interacts with Nup160 (physical association). coimmunoprecipitation, stem cell, embryo, PMID 24457600; affinity chromatography technology, PMID 24457600
Nup160 interacts with Irf8 (physical association; Nup160 dna). chromatin immunoprecipitation array, macrophage, ascites, PMID 21731497